PDZRN4 (Homo sapiens): relations recorded in Comparative Toxicogenomics Database
Gene-to-gene relations here were derived automatically, often by joining two papers through a shared chemical. They need not mean that one gene acts on the other.

PDZRN4 is affected by Aflatoxin B2 alpha [PMID 30157460]; Arsenic Trioxide [PMID 26705709]; CGP 52608 [PMID 28238834]; aflatoxin B1 [PMID 27153756]; all-trans-retinoic acid [PMID 21934132]; benzo[a]pyrene [PMID 27901495]; bis(2-ethylhexyl) phthalate [PMID 31163220]; bisphenol A [PMID 28505145, 31601247]; coumarin [PMID 35688186]; ethylparaben [PMID 37690743]; methylmercury chloride [PMID 23103053, 23179753]; nickel atom [PMID 25583101]; rotenone [PMID 29955902]; silicon dioxide [PMID 25895662]; valproic acid [PMID 28001369].
PDZRN4 is in a complex with RORA.